Equation: indole-3-acetyl-1D-myo-inositol + UDP-alpha-D-galactose = 5-O-(indol-3-ylacetyl)-myo-inositol D-galactoside + UDP + H(+)
Left side:
- indole-3-acetyl-1D-myo-inositol [1D-1-O-(indol-3-yl)acetyl-myo-inositol]: CHEBI:15711; formula C16H19NO7, charge 0; SMILES O=C(Cc1c[nH]c2ccccc12)O[C@@H]1[C@H](O)[C@H](O)[C@@H](O)[C@H](O)[C@H]1O
- UDP-alpha-D-galactose [UDP-α-D-galactose(2−)]: CHEBI:66914; formula C15H22N2O17P2, charge -2; SMILES O=c1ccn([C@@H]2O[C@H](COP(=O)([O-])OP(=O)([O-])O[C@H]3O[C@H](CO)[C@H](O)[C@H](O)[C@H]3O)[C@@H](O)[C@H]2O)c(=O)[nH]1
Right side:
- 5-O-(indol-3-ylacetyl)-myo-inositol D-galactoside: CHEBI:17391; formula C22H29NO12, charge 0; SMILES O=C(Cc1c[nH]c2ccccc12)O[C@@H]1[C@@H](O)[C@H](OC2O[C@H](CO)[C@H](O)[C@H](O)[C@H]2O)[C@@H](O)[C@H](O)[C@@H]1O
- UDP [UDP(3−)]: CHEBI:58223; formula C9H11N2O12P2, charge -3; SMILES O=c1ccn([C@@H]2O[C@H](COP(=O)([O-])OP(=O)([O-])[O-])[C@@H](O)[C@H]2O)c(=O)[nH]1
- H(+) [hydron]: CHEBI:15378; formula H, charge 1; SMILES [H+]
Reaction SMILES (left to right): O=C(C/C1=C/NC2=C1C=CC=C2)O[C@@H]1[C@H](O)[C@H](O)[C@@H](O)[C@H](O)[C@H]1O.O=C1C=CN([C@@H]2O[C@H](COP(=O)([O-])OP(=O)([O-])O[C@H]3O[C@H](CO)[C@H](O)[C@H](O)[C@H]3O)[C@@H](O)[C@H]2O)C(=O)N1>>O=C(CC1=CNC2=C1/C=C\C=C/2)O[C@@H]1[C@@H](O)[C@H](OC2O[C@H](CO)[C@H](O)[C@H](O)[C@H]2O)[C@@H](O)[C@H](O)[C@@H]1O.O=C1C=CN([C@@H]2O[C@H](COP(=O)([O-])OP(=O)([O-])[O-])[C@@H](O)[C@H]2O)C(=O)N1.[H+]
Status: approved, chemically balanced.

Literature: PMID:7159382

Enzyme classification: EC 2.4.1.156, indolylacetyl-myo-inositol galactosyltransferase
Gene Ontology function: GO:0047227 indolylacetyl-myo-inositol galactosyltransferase activity
Cross-references: MetaCyc 2.4.1.156-RXN; KEGG R04334
Rhea entry RHEA:21148.
